An enzyme

Reaction:
* cyclohexane-1-carbonyl-CoA + electron-transfer flavoprotein = cyclohex-1-ene-1-carbonyl-CoA + reduced electron-transfer flavoprotein

Reactions in KEGG:
* Cyclohexane-1-carbonyl-CoA + Electron-transferring flavoprotein <=> Cyclohex-1-ene-1-carbonyl-CoA + Reduced electron-transferring flavoprotein (R10601)

Substrates:
* cyclohexane-1-carbonyl-CoA; electron-transfer flavoprotein

Products:
* cyclohex-1-ene-1-carbonyl-CoA; reduced electron-transfer flavoprotein

Pathways:
* Benzoate degradation (map00362)
* Metabolic pathways (map01100)
* Microbial metabolism in diverse environments (map01120)

The enzyme described above: cyclohexane-1-carbonyl-CoA dehydrogenase (electron-transfer flavoprotein)
EC 1.3.8.11
Class: Oxidoreductases > Acting on the CH-CH group of donors > With a flavin as acceptor
Systematic name: cyclohexane-1-carbonyl-CoA:electron transfer flavoprotein oxidoreductase
Also called: aliB (gene name); cyclohexane-1-carbonyl-CoA dehydrogenase (ambiguous)

Comment:
* Contains FAD. The enzyme, characterized from the strict anaerobic bacterium Syntrophus aciditrophicus, is involved in production of cyclohexane-1-carboxylate, a byproduct produced by that organism during fermentation of benzoate and crotonate to acetate.

Orthologs:
* cyclohexane-1-carbonyl-CoA dehydrogenase (K19067)

History:
* EC 1.3.8.11 created 2013, modified 2020

References:
* Pelletier DA and Harwood CS. 2-Hydroxycyclohexanecarboxyl coenzyme A dehydrogenase, an enzyme characteristic of the anaerobic benzoate degradation pathway used by Rhodopseudomonas palustris. J Bacteriol 182:2753-60 (2000) PMID:10781543
* Kung JW et al. Cyclohexanecarboxyl-coenzyme A (CoA) and cyclohex-1-ene-1-carboxyl-CoA dehydrogenases, two enzymes involved in the fermentation of benzoate and crotonate in Syntrophus aciditrophicus. J Bacteriol 195:3193-200 (2013) PMID:23667239
